MNXR178692: TRANS-RXNAVI-26408.ce.brachyexp.18-OXOOLEATE_18-OXOOLEATE

Reaction: 18-oxooleic acid [side 1] = 18-oxooleic acid [side 2]
Mass and charge balanced. Transport between compartments.

The same reaction in each source database:
- ModelSEED rxn29350 (TRANS-RXNAVI-26408.ce.brachyexp.18-OXOOLEATE_18-OXOOLEATE): 18-Oxooleate [outside] = 18-Oxooleate [inside]
